Pathway figure: Primary to specialized metabolic flow in Cannabis
Paper: Exploring the Lesser-Known Bioactive Natural Products of Plant Species of the Genus Cannabis L.: Alkaloids, Phenolic Compounds, and Their Therapeutic Potential. Raphaël Boucher, et al. Plants (Basel). 2025 May;14(9). PMC12073235, F1
Automatic matches of the figure's words to Homo sapiens gene names (unchecked): PAOX, SAT1, AANAT, COMT

Caption: Overview of the primary to specialized metabolic flow in Cannabis. Plants synthesize metabolites through photosynthesis, which serves as foundational source for both primary and specialized metabolites. Primary metabolites, produced through essential pathways such as glycolysis, tricarboxylic acid cycle (TCA), shikimate pathway, and urea cycle, provide precursors for specialized metabolite biosynthesis. This diagram highlights key cannabinoids (blue), terpenoids (green), and nitrogen-containing (orange) and phenolic (purple) compound pathways, with examples of metabolites frequently found in Cannabis further detailed in Section 3. A solid arrow represents one enzymatic reaction (bold abbreviation next to it is the name of the enzyme), whereas a dashed arrow indicates sequences of multiple reactions. The figure is adapted from schemes by Flores-Sanchez and Verpoorte (2008) [29]. Abbreviations are found in Appendix A—Table A1, Table A2, Table A3, Table A4 and Table A5
